GABRB1 (Homo sapiens): relations recorded in Comparative Toxicogenomics Database
Pathway Commons computed the links between genes from records about chemicals. Many just mean that two genes share a chemical or a treatment in the cited papers.

GABRB1 has its expression controlled by NOG [PMID 27188386].
GABRB1 has its state changed by ABAT [PMID 1977069, 10683198, 10825391, 21111751, 29038840]; AKR1C3 [PMID 25463305, 29038840]; ESR1 [PMID 1977069, 10683198, 10825391, 19211896, 21111751, 29038840]; GAD1 [PMID 1977069, 9634146, 10683198, 10825391, 11875278, 12376704 and 4 more]; SLC6A1 [PMID 1977069, 10683198, 10825391, 15981712, 21111751, 21748804 and 2 more]; SLC6A11 [PMID 1977069, 10683198, 10825391, 21111751, 21748804, 29038840]; SLC6A13 [PMID 1977069, 10683198, 10825391, 21111751, 21748804, 29038840]; SRD5A1 [PMID 12957225, 25463305, 29038840].
GABRB1 is affected by 1,1,1-trichloroethane [PMID 10825391]; 2,2,2-trifluoroethanol [PMID 10683198]; 3alpha-hydroxy-5beta-pregnan-20-one [PMID 29038840]; 5-azacytidine [PMID 19194470]; Chloralose [PMID 10683198]; Ether [PMID 10683198]; all-trans-retinoic acid [PMID 21934132]; benzo[a]pyrene [PMID 27901495]; benzo[a]pyrene diol epoxide I [PMID 20382639]; bicuculline [PMID 29038840]; bis(2-ethylhexyl) phthalate [PMID 31163220]; bisphenol A [PMID 25181051, 28505145, 29275510, 30816183, 31601247, 32528016 and 1 more]; bisphenol F [PMID 33476716]; chloral hydrate [PMID 10683198]; chlorobutanol [PMID 10683198]; delta-hexachlorocyclohexane [PMID 11156579]; diazepam [PMID 29038840]; dorsomorphin [PMID 27188386]; endosulfan; enflurane [PMID 10683198, 10825391]; entinostat [PMID 27188386]; etomidate [PMID 10049148]; felbamate [PMID 17056029]; fipronil [PMID 29038840]; folic acid [PMID 23392927].
GABRB1 is affected by gamma-aminobutyric acid [PMID 1977069, 10683198, 10825391, 21111751, 29038840]; hexachlorocyclohexane [PMID 11156579]; isoflurane [PMID 10683198]; lead(0) [PMID 28903495, 31636367]; methoxyflurane [PMID 10683198]; niclosamide [PMID 36318118]; pentobarbital [PMID 10049148]; picrotoxin [PMID 10683198]; picrotoxinin [PMID 29038840]; propofol [PMID 10049148, 29038840]; sevoflurane [PMID 10683198]; sodium arsenite [PMID 28589171]; tert-butanol [PMID 10683198]; toluene [PMID 10825391]; tribromoethanol [PMID 10683198]; trichloroethene [PMID 10825391]; valproic acid [PMID 23179753, 24383497, 25979313, 26272509, 27188386, 28001369].
GABRB1 is in a complex with GABRA1; GABRA2; GABRA4; GABRA6; GABRB3; GABRE; GABRG2.